Organism: Homo sapiens

Causal relations, from stimulus to outcome:
- NFATC1 (Nuclear factor of activated T-cells, cytoplasmic 1) increases the expression of IL4 by transcriptional regulation.
  Evidence (PMID 8668213; Homo sapiens): Recombinant NFAT1 can mediate transcription of the interleukin-2, interleukin-4, tumor necrosis factor alpha, and granulocyte-macrophage colony-stimulating factor promoters in T cells, suggesting that NFAT1 contributes to the CsA-sensitive transcription of these genes during the immune response.
- POU2F1 (POU domain, class 2, transcription factor 1) represses the expression of IL4 by transcriptional regulation (indirect).
  Evidence (PMID 11781715; Homo sapiens, T-lymphocyte): Here we show that NFAT proteins are unable to bind to a combined octamer/NFAT site unless the octamer proteins are competed away
- JUNB (Transcription factor JunB) increases the expression of IL4 by transcriptional regulation (indirect).
  Evidence (PMID 21799768; Homo sapiens, T-lymphocyte): Our results suggest that the prolonged IL-4 expression in NFAT1 deficient Th2 cells is mediated by preferential binding of JUNB/SATB1 to the IL-4 promoter with permissive chromatin architecture
- CIITA (MHC class II transactivator) down-regulates IL4 by transcriptional regulation (indirect).
  Evidence (PMID 10946277; Homo sapiens, T-lymphocyte): We identified two domains of CIITA that interact with two distinct domains of CBP/p300 that are also recognized by NF-AT. CIITA mutants that retain the ability to interact with CBP/p300 are sufficient to inhibit NF-AT-mediated IL-4 gene expression
- NFATC2 (Nuclear factor of activated T-cells, cytoplasmic 2) increases the expression of IL4 by transcriptional regulation (indirect).
  Evidence (PMID 11956291; Homo sapiens, T-lymphocyte): IRF4 synergizes with NFATc2 and the IL-4-inducing transcription factor, c-maf, to augment IL-4 promoter activity as well as to elicit significant levels of endogenous IL-4 production
- NFATC2 up-regulates IL4 by transcriptional regulation (indirect).
  Evidence (PMID 23612709; Homo sapiens): Activated NFATc2 stimulates myoblast fusion through the increased production of IL-4 and myoferlin
- IRF4 (Interferon regulatory factor 4) increases the expression of IL4 by transcriptional regulation (indirect).
  Evidence (PMID 11956291; Homo sapiens, T-lymphocyte): IRF4 synergizes with NFATc2 and the IL-4-inducing transcription factor, c-maf, to augment IL-4 promoter activity as well as to elicit significant levels of endogenous IL-4 production
- LEF1 (Lymphoid enhancer-binding factor 1) up-regulates Proliferation (phenotype) (indirect).
  Evidence (PMID 17081971; Homo sapiens): The interaction of beta-catenin with the N terminus of tcf/lef transiently converts it into an activator, translating the Wnt signal into the transient transcription of Tcf target genes. The Wnt pathway has distinct transcriptional outputs, which are determined by the identity of the responding cell, and range from cell proliferation and survival to the terminal differentiation of postmitotic cells.
- LEF1 represses the expression of IL4 by transcriptional regulation (indirect).
  Evidence (PMID 18579517; Homo sapiens, T-lymphocyte): We identified a high affinity LEF-1-binding site in the negative regulatory element of the IL-4 promoter. Knockdown LEF-1 expression by LEF-1-specific small interfering RNA resulted in an increase in the IL-4 mRNA expression
- IL4 (Interleukin-4) up-regulates the activity of IL4R by binding.
  Evidence (PMID 18852293; Homo sapiens, macrophage): IL-4 signals through the type I (IL-4Ralpha/common gamma-chain [gammac]) and the type II (IL-4Ralpha/-13Ralpha1) IL-4 receptors, whereas IL-13 utilizes only the type II receptor.
- IL4 up-regulates IL4R by binding.
  Evidence (PMID 10219247; in vitro): Nterleukin-4 (il-4) is a principal regulatory cytokine during an immune response and a crucial determinant for allergy and asthma. Il-4 binds with high affinity and specificity to the ectodomain of the il-4 receptor alpha chain (il4-bp).
  Evidence (PMID 12704343; Homo sapiens): IL-4R Is a 140-kd protein that binds il-4 with high affinity
- IL4R (Interleukin-4 receptor subunit alpha) up-regulates the activity of Proliferation (phenotype) (indirect).
  Evidence (PMID 23582327; Mus musculus): Activation of IL-4/IL-13 signaling promotes proliferation of FAPs to support myogenesis while inhibiting their differentiation into adipocytes
- IL4R up-regulates the activity of JAK2 by phosphorylation.
  Evidence (PMID 18852293; Homo sapiens, macrophage): Downstream intracellular signaling from the IL-4IL-4Rc complex involves activation of the Jak1 and Jak3 kinases, phosphorylation of the Stat6 transcription factor, and activation of the insulin receptor substrate (IRS)-2 and Dok2-signaling intermediates. IL-13 initially binds to IL-13R1 with intermediate affinity, and then heterodimerizes with IL-4R. The IL-13IL-13R1IL-4R complex activates the Tyk2, Jak2, and Jak1 kinases and Stat6.
- IL4R up-regulates STAT5A.
  Evidence (PMID 20824124; Homo sapiens): Several cytokine receptors share subchains and targets. For example, the common gamma chain (CGC) is shared by IL2, IL4, IL7, IL9 and IL15 receptors that lead to the activation of STAT5
- JAK2 (Tyrosine-protein kinase JAK2) up-regulates JAK2 by phosphorylation at Tyr868 (GSVEMCRyDPLQDNT), Tyr221 (IRAKIQDyHILTRKR), Tyr966 (QICKGMEyLGTKRYI).
  Evidence (PMID 20304997; Homo sapiens, HEK-293 cell): Tyrosines 868, 966, and 972 in the kinase domain of jak2 are autophosphorylated and required for maximal jak2 kinase activity
  Evidence (PMID 15143187; Homo sapiens, HEK-293 cell): Autophosphorylation of jak2 on tyrosines 221 and 570 regulates its activity with phosphorylation of tyrosine 221 increasing kinase activity
- JAK2 up-regulates the activity of JAK2 by phosphorylation at Tyr221 (IRAKIQDyHILTRKR), Tyr637 (KFGSLDTyLKKNKNC), Tyr1007 (VLPQDKEyYKVKEPG), Tyr201 (DQTPLAIyNSISYKT), Tyr813 (NSLFTPDyELLTEND), Tyr972 (EYLGTKRyIHRDLAT).
  Evidence (PMID 15143187; Homo sapiens, HEK-293 cell): JAK2 is autophosphorylated on tyrosines 221 and 1007. tyrosines 221 and 570 in JAK2 may serve as regulatory sites in JAK2, with phosphorylation of tyrosine 221 increasing kinase activity and phosphorylation of tyrosine 570 decreasing kinase activity
  Evidence (PMID 19364823; Homo sapiens, HEK-293 cell; 16705160:The effect of Ser523 on Jak2 function was independent of Tyr570-mediated inhibition.): Analysis of in vitro autophosphorylated jak2while cytokine receptor stimulation mediates the phosphorylation of both tyr317 and tyr637, these residues oppositely regulate jak2-dependent signaling: the mutation of tyr317 enhances jak2 function, suggesting a role for the phosphorylation of tyr317 in the inhibition of jak2. Conversely, mutation of tyr637 reduces jak2 signaling, suggesting a role for the phosphorylation of this residue in the activation of jak2.
  Evidence (PMID 9111318; in vitro): Multiple autophosphorylation sites on Jak2, including Y1007 and Y1008. Activation of Jak2 catalytic activity requires phosphorylation of Y1007 in the kinase activation loop.
  Evidence (PMID 17027227; Chlorocebus aethiops, COS-7 cell): Site of Jak2 tyrosine autophosphorylation; namely, tyrosine 201. Jak2 tyrosine residue 201 was the principal mediator of SHP-2 binding as conversion of this tyrosine residue to phenylalanine abolished this interaction
  Evidence (PMID 15121872; Homo sapiens, HEK-293 cell; 16705160:The effect of Ser523 on Jak2 function was independent of Tyr570-mediated inhibition.): Tyrosine 813 is a site of jak2 autophosphorylation critical for activation of jak2 by sh2-b betawe show that phosphorylation of tyrosine 813 is required for the sh2 domain-containing adapter protein sh2-b beta to bind jak2 and to enhance the activity of jak2 and stat5b.
  Evidence (PMID 20304997; Homo sapiens, HEK-293 cell): Tyrosines 868, 966, and 972 in the kinase domain of jak2 are autophosphorylated and required for maximal jak2 kinase activity
- JAK2 down-regulates the activity of JAK2 by phosphorylation at Tyr570 (VRREVGDyGQLHETE), Ser523 (GVSDVPTsPTLQRPT).
  Evidence (PMID 15143187; Homo sapiens, HEK-293 cell): JAK2 is autophosphorylated on tyrosines 221 and 1007. tyrosines 221 and 570 in JAK2 may serve as regulatory sites in JAK2, with phosphorylation of tyrosine 221 increasing kinase activity and phosphorylation of tyrosine 570 decreasing kinase activity
  Evidence (PMID 21841788; Homo sapiens): The jak2 jh2 domain functions as a negative regulator and is presumed to be a catalytically inactive pseudokinase, but the mechanism(s) for its inhibition of jak2 remains unknown. Here we show that jh2 is a dual-specificity protein kinase that phosphorylates two negative regulatory sites in jak2: ser523 and tyr570.
- JAK2 up-regulates the activity of STAT5A by phosphorylation.
  Evidence (PMID 9575217; Homo sapiens, macrophage): Jak2 kinase induces tyrosine phosphorylation, dimerization, nuclear translocation, and dna binding of a concomitantly expressed stat5 protein
- JAK2 acts, with unknown effect, on JAK2 by phosphorylation at Tyr1007 (VLPQDKEyYKVKEPG).
  Evidence (PMID 9111318; in vitro): Within the Jak2 kinase domain, there is a region that has considerable sequence homology to the regulatory region of the insulin receptor and contains two tyrosines, Y1007 and Y1008, that are potential regulatory sites. Y1007 and Y1008 are sites of trans- or autophosphorylation in vivo and in in vitro kinase reactions. Mutation of Y1007, or both Y1007 and Y1008, to phenylalanine essentially eliminated kinase activity, whereas mutation of Y1008 to phenylalanine had no detectable effect on kinase activity
- JAK2 down-regulates JAK2 by phosphorylation at Tyr317 (TEQDLQLyCDFPNII).
  Evidence (PMID 19364823; Homo sapiens, HEK-293 cell; 16705160:the phosphorylation of Jak2 on Ser523 inhibits Jak2 activity and represents a novel mechanism for the regulation of Jak2-dependent cytokine signaling.): Analysis of in vitro autophosphorylated jak2while cytokine receptor stimulation mediates the phosphorylation of both tyr317 and tyr637, these residues oppositely regulate jak2-dependent signaling: the mutation of tyr317 enhances jak2 function, suggesting a role for the phosphorylation of tyr317 in the inhibition of jak2. Conversely, mutation of tyr637 reduces jak2 signaling, suggesting a role for the phosphorylation of this residue in the activation of jak2.
- JAK2 up-regulates STAT5A by phosphorylation at Tyr694 (LAKAVDGyVKPQIKQ).
  Evidence (PMID 9575217; Saccharomyces cerevisiae): Our mutational analysis suggests that the Stat5 SH2 domain is essential for the interaction with Jak2 and that the kinase domain of Jak2 is sufficient for Jak2-Stat5 interaction. Therefore, the Jak kinase domain may be all that is needed to cause Stat phosphorylation in situations where receptor docking is dispensable. [...] Most obviously, mutation of Tyr694 (Stat5a) or Tyr699 (Stat5b) to phenylalanine abolishes phosphorylation
- JAK2 up-regulates the activity of STAT6 by phosphorylation.
  Evidence (PMID 9852261; Homo sapiens): Stat6 activation is mediated through jak1 and jak2 tyrosine kinases.
  Evidence (PMID 18852293; Homo sapiens, macrophage): Downstream intracellular signaling from the IL-4IL-4Rc complex involves activation of the Jak1 and Jak3 kinases, phosphorylation of the Stat6 transcription factor, and activation of the insulin receptor substrate (IRS)-2 and Dok2-signaling intermediates. IL-13 initially binds to IL-13R1 with intermediate affinity, and then heterodimerizes with IL-4R. The IL-13IL-13R1IL-4R complex activates the Tyk2, Jak2, and Jak1 kinases and Stat6.
- STAT5A (Signal transducer and activator of transcription 5A) up-regulates Proliferation (phenotype) (indirect).
  Evidence (PMID 20535135; Homo sapiens, mast cell): Specifically, SCF-induced activation of JAK2 in human mast cells has been shown to activate STAT5 and STAT6. STAT5 contributes to mast cell homeostasis, by mediating proliferation, survival, and mediator release.
  Evidence (PMID 15353555; Homo sapiens, culture condition:CD34+ cell): Here we report that a persistent activation of STAT5A in human CD34+ cells results in enhanced self-renewal. STAT5A drives the expression of a number of proto-oncogenes and cytokines in human CD34+ cells, as well as a number of erythroid-specific genes, favoring erythroid over myeloid differentiation and providing a long-term proliferative advantage for erythroid progenitors.
  Evidence (PMID 10072077; Homo sapiens): Here, we demonstrate that, while lymphoid development is normal, Stat5a/b mutant peripheral T cells are profoundly deficient in proliferation and fail to undergo cell cycle progression or to express genes controlling cell cycle progression
- STAT5A up-regulates FOXP3.
  Evidence (PMID 18270368; Homo sapiens): We demonstrate that the signal transducer and activator of transcription 5 (STAT5)-signaling cytokines, IL-2, IL-15 and to a lesser extent IL-7, induce FOXP3 up-regulation in vitro in activated human Teff cell
- STAT6 (Signal transducer and activator of transcription 6) down-regulates the activity of NfKb-p65/p50 (complex) by binding.
  Evidence (PMID 10982806; Homo sapiens, macrophage): STAT6 mediates suppression of STAT1 and NF-kB-dependent transcription by distinct mechanisms. Both processes are dependent upon the STAT6 transactivation domain and may involve sequestration of necessary but different transcriptional coactivator proteins. These two suppressive mechanisms are controlled differentially by the nature of the STAT6 DNA-binding site
- STAT6 up-regulates GATA3.
  Evidence (PMID 12947222; Homo sapiens): GATA-3 plays a central role in regulating Th1 and Th2 cell differentiation. Upon interleukin (IL)-4 binding to its receptor, GATA-3 is induced through the action of Stat6
- GATA3 (Trans-acting T-cell-specific transcription factor GATA-3) increases the expression of IL4 by transcriptional regulation (indirect).
  Evidence (PMID 12876556; Homo sapiens, T-lymphocyte): Initiation of transcription of the gene encoding IL-4 in naive T(H) cells is regulated by the T(H) 2-specific transcription factor GATA3
- GATA3 up-regulates GATA3.
  Evidence (PMID 16386358; Homo sapiens): Experimental data indeed supports the existence of a positive circuit involvingGATA-3 that excludes IL-4 and STAT-6, specifically in mouse cells
- GATA3 down-regulates TBX21 (indirect).
  Evidence (PMID 16386358; Homo sapiens): Conversely, T-bet is capable of inhibiting GATA-3 (Szabo et al., 2000). The mutual inhibition between GATA-3 and T-bet ensures that Th1 and Th2 cells express one or the other molecule (T-bet in Th1, and GATA-3 in Th2), but not both
- NfKb-p65/p50 (complex: NFKB1, RELA) up-regulates Proliferation (phenotype) (indirect).
  Evidence (PMID 22021368; Homo sapiens): In normal hematopoiesis, AML1 suppresses NF-κB signaling and thus may contribute to inhibition of excessive proliferation of hematopoietic cells.
  Evidence (PMID 11359934; Homo sapiens): The nuclear factor-kappaB (NF-kappaB) family of transcription factors has been shown to regulate proliferation in several cell types.
- NfKb-p65/p50 (complex) increases the expression of IL4 by transcriptional regulation (indirect).
  Evidence (PMID 15048722; Homo sapiens, T-lymphocyte): We demonstrate that NF-kappa B binds to the IL-4 promoter in vivo upon T cell activation. Inhibition of NF-kappa B nuclear translocation in living cells blocked binding of NF-kappa B to the IL-4 promoter. The data provide first evidence that NF-kappa B is directly involved in IL-4 transcription
- TBX21 (T-box transcription factor TBX21) down-regulates IL4 by transcriptional regulation (indirect).
  Evidence (PMID 17541280; Homo sapiens, T-lymphocyte): IL-4 gene transcription is inhibited by T-bet via the suppression of its promoter activity, independently of IFN-gamma. T-bet facilitates Th1 differentiation through not only upregulation of IFN-gamma, but also downregulation of IL-4 gene transcription
- TBX21 down-regulates GATA3 (indirect).
  Evidence (PMID 16386358; Homo sapiens): Conversely, T-bet is capable of inhibiting GATA-3 (Szabo et al., 2000). The mutual inhibition between GATA-3 and T-bet ensures that Th1 and Th2 cells express one or the other molecule (T-bet in Th1, and GATA-3 in Th2), but not both
- TBX21 up-regulates TBX21.
  Evidence (PMID 16386358; Homo sapiens): In turn, T-bet is an IFN-gamma activator (Szabo et al., 2000), thus creating an indirect positive feedback. Furthermore, it has been shown that ectopic T-bet is able to induce the transcription of its own gene

Genes: CIITA, FOXP3, GATA3, IL4, IL4R, IRF4, JAK2, JUNB, LEF1, NFATC1, NFATC2, NFKB1, POU2F1, RELA, STAT5A, STAT6, TBX21

Pathway: T-Lymphocyte: IL4 and its transcriptional regulation
SIGNOR pathway: SIGNOR-TLymphIL4

IL-4 is an anti-inflammatory cytokine that is able to binds with high affinity its cognate receptor IL4Ra. Upon binding, JAK/STAT5a is activated, with stimulation of proliferation and activation of FOXP3. Several transcription factors are involved in IL-4 gene transcription, comprising NFAT, IRF4 and GATA3. Transcription factor that binds to the octamer motif (5'-ATTTGCAT-3') and LEF1 are also involved in downregulating IL4 expression.